11,14,15-trihydroxyeicosa-5,8,12-trienoic acid
Mus musculus, Comparative Toxicogenomics Database, MeSH C051283

Interactions in context:
- [ALOX15 protein affects the metabolism of Arachidonic Acid] which results in increased abundance of 11,14,15-trihydroxyeicosa-5,8,12-trienoic acid (PMID 21193584)
